Pathway figure: Modulators and signaling pathway of group I mGluRs
Paper: Molecular Basis for Modulation of Metabotropic Glutamate Receptors and Their Drug Actions by Extracellular Ca2+. Juan Zou, et al. Int J Mol Sci. 2017 Mar;18(3):672. PMC5372683, Figure 1
Automatic matches of the figure's words to Homo sapiens gene names (unchecked): PRKACB, PRKAR2B, PRKAR2A, PRKAR1B, PRKACA, ADCY3, PRKACG, KRIT1, ADCY1, PLCG2, PLCE1, PRKAR1A, PLCD3, ADCY2, PLCB3, ADCY5, ADCY4, ADCY10, PLCB1, PLCD4, PLCZ1, PLCG1, PLCB2, ADCY7, PLCB4, ADCY6, ADCY9, ADCY8, PLCD1

Caption: Modulators and signaling pathway of group I mGluRs. Group I mGluRs can be activated by orthosteric modulators independently or be triggered by positive allosteric modulators in the absence of agonists, for example l-Glu or Ca2+. Activation of group I mGluRs recruits G-proteins, thereby activating PLC which subsequently decomposes PIP2 into DAG and IP3. IP3 then opens inositol trisphosphate receptor (IP3R) on the endoplasmic reticulum (ER) membrane to release Ca2+ into cytosol, thus opening the Ca2+ channel on cell membrane. At the same time, group I mGluRs also can couple to the cAMP pathway by activating AC which quickly converts ATP to cAMP, thereby activating protein kinase A (PKA).
